MNXR100337: Glycogen hydrolysis by samylases

Reaction: 375 D-maltose (MNXM1106000) + 750 D-glucose (MNXM1364061) = Glycogen (n=1500 repeat units) (glc alpha 1,4/6 glc) (MNXM148270) + 1124 H2O (WATER)
Not balanced or not checked.
Compounds:
- D-maltose (MNXM1106000; chebi:17306), C12H22O11, charge 0, SMILES OC[C@H]1O[C@H](O[C@H]2[C@H](O)[C@@H](O)C(O)O[C@@H]2CO)[C@H](O)[C@@H](O)[C@@H]1O
- D-glucose (MNXM1364061; chebi:4167), C6H12O6, charge 0, SMILES OC[C@H]1OC(O)[C@H](O)[C@@H](O)[C@@H]1O
- Glycogen (n=1500 repeat units) (glc alpha 1,4/6 glc) (MNXM148270; biggM:glycogen1500)
- H2O (WATER; mnx:WATER), H2O, charge 0, SMILES [H]O[H]

The same reaction in each source database:
- BiGG GLYCOe (Glycogen hydrolysis by samylases): 750 D-Glucose + 375 Maltose C12H22O11 = 1124 H2O H2O + Glycogen (n=1500 repeat units) (glc alpha 1,4/6 glc)
